Pathway figure: Ferroptosis-mediated Crosstalk in the Tumor Microenvironment Implicated in Cancer Progression and Therapy
Paper: Ferroptosis-mediated Crosstalk in the Tumor Microenvironment Implicated in Cancer Progression and Therapy. Yini Liu, et al. Front Cell Dev Biol. 2021;9:739392. PMC8593168, F3
Candidate Mus musculus genes, from OCR of the figure and alias matching: mct1, Hcar1, Acsl4, Caf

Caption: The role of lactate metabolism in ferroptosis within the TME. Lactic acid is mainly derived from tumor cells and cancer-associated fibroblasts (CAFs) in the tumor microenvironment. High concentration of lactic acid forms an acidic environment with pH 5.5–6.6 in the TME. Cancer cells secrete lactic acid to nourish Treg cells to protect the tumor from immune attack. Lactic acid can also induce the formation of mono-unsaturated fatty acids through the HCAR1/MCT1-SREBP1-SCD1 pathway, which contributes to the resistance of liver cancer cells to ferroptosis induced by oxidative stress. HCAR1, hydroxycarboxylic acid receptor 1; MCT1, monocarboxylate transporter-1; SREBP1, sterol regulatory element-binding protein-1; SCD1, stearoyl-CoA desaturase-1.
